PLAU gain-of-function mutation
KEGG variant 5328v1, Homo sapiens
Type: Gain of function
Gene: PLAU  plasminogen activator, urokinase

Variations:
mutations; OmimVar: 191840

Networks:
Coagulation cascade (nt06514)

Diseases:
Bleeding disorder platelet-type (H01235)

References:
Diamandis M et al. Quebec platelet disorder is linked to the urokinase plasminogen activator gene (PLAU) and increases expression of the linked allele in megakaryocytes. Blood 113:1543-6 (2009) PMID:18988861
